EC 1.4.1.1: alanine dehydrogenase (BRENDA) (part 1 of 9)
Reaction: L-alanine + H2O + NAD+ = pyruvate + NH3 + NADH + H+
Class: Oxidoreductases > Acting on the CH-NH2 group of donors > With NAD+ or NADP+ as acceptor
Synonyms: (S)alanine dehydrogenase, (S)alanine:NAD oxidoreductase, 40 kDa antigen, ADH, AF1665, ALADH, alanine dehydrogenase, alanine oxidoreductase, ALD, AldA, alpha-alanine dehydrogenase, dehydrogenase, alanine, L-Ala dehydrogenase, L-AlaDH, L-alanine dehydrogenase, MtbALD, NAD+ dependent amino acid dehydrogenase, NAD+-dependent alanine dehydrogenase, NAD-dependent alanine dehydrogenase, NAD-linked alanine dehydrogenase, NADH-dependent alanine dehydrogenase, PlaAlaDH, Rv2780, SheAlaDH, TB43
BRENDA pathways: alanine metabolism; glutamate and glutamine metabolism; leucine metabolism
KEGG pathways: Alanine, aspartate and glutamate metabolism; Biosynthesis of secondary metabolites; Microbial metabolism in diverse environments; Nitrogen metabolism; Phenylalanine metabolism; Phenylalanine, tyrosine and tryptophan biosynthesis; Taurine and hypotaurine metabolism; Valine, leucine and isoleucine biosynthesis; Valine, leucine and isoleucine degradation
MetaCyc pathways: 4-aminobutanoate degradation V; GABA shunt I; L-alanine degradation II (to D-lactate); L-alanine degradation IV; L-glutamate biosynthesis II; L-glutamate degradation I; L-glutamate degradation V (via hydroxyglutarate); L-glutamate degradation X; L-glutamate degradation XI (reductive Stickland reaction); L-ornithine biosynthesis II; ethene biosynthesis IV (engineered); methylaspartate cycle

Protein:
- Bacillus subtilis, Lysinibacillus sphaericus, Priestia megaterium, Frankia sp., Cunninghamella elegans, Saccharopolyspora erythraea, Geobacillus stearothermophilus, Rhodobacter capsulatus, Kitasatospora aureofaciens, Streptomyces fradiae, Pseudomonas sp., Pseudomonas sp. MA, Bacillus cereus, Desulforamulus ruminis, Weizmannia coagulans, Kitasatospora albolonga, Micromonospora melanosporea, Streptomyces albus, Streptomyces aureus, Streptomyces bobili, Streptomyces caespitosus, Streptomyces clavuligerus, Streptomyces coelicolor, Streptomyces flaveus, Streptomyces griseoluteus, Streptomyces griseus, Streptomyces hygroscopicus, Streptomyces lydicus, Streptomyces olivochromogenes, Streptomyces phaeochromogenes, Streptomyces roseochromogenus, Streptomyces roseus, Streptomyces ruber, Pseudomonas sp. AM1, Anoxybacillus flavithermus, [Bacillus] caldolyticus, Desulfovibrio desulfuricans, Phormidium lapideum, Anabaena cylindrica, Bradyrhizobium japonicum, Thermus thermophilus, Halobacterium salinarum, Bacillus licheniformis, Bacillus thuringiensis, Bacillus cereus T, Mycobacterium tuberculosis, Shewanella sp., Vibrio proteolyticus, Rhizobium sp., Mycolicibacterium smegmatis, Carnobacterium sp., Carnobacterium sp. St2, Shewanella sp. Ac10, Klebsiella aerogenes, Bacillus japonicum, Archaeoglobus fulgidus, Methanococcus maripaludis, Thermus caldophilus, Thermus caldophilus GK24, no activity in Mycobacterium bovis BCG, Thielaviopsis paradoxa, Mycobacterium sp. HE5 [Nitta 1974, Ohshima 1990, Honorat 1990, Schultz 1990, El-Awamry 1989, BRENDA reference 349542, Kuroda 1990, Ohshima 1989, Caballero 1989, Vancurova 1989, Vancura 1989, Vancurova 1988, Weiss 1988, Bellion 1987, Porumb 1987, Stams 1986, Ohshima 1985, Yoshida 1965, Itoh 1983, Bellion 1983, Lauwers 1983, Grimshaw 1981a, Grimshaw 1981b, Germano 1968, Alizade 1975]
- further papers [Sawa 1994, Muresan 1983, Mueller 1982, BRENDA reference 349567, Vali 1980, Keradjopoulos 1980, Aharonowitz 1980, Keradjopoulos 1979, Ohashima 1979, Kim 1977, Rowell 1976, Keradjopoulos 1974, McCowen 1974, Graefe 1974, Borris 1969, Keradjopoulos 1977, Hutter 1998, Irwin 2001, Williamson 1974, Smith 1993, Delforge 1997, Hutter 1999, Sedelnikova 1998, Kim 1998, Feng 2002]
- further papers [Galkin 1999, Usha 2002, Chowdhury 1998, Hutter B; Dick T 1989, Siranosian 1993, Berberich 1968, Brunhuber 1994, Smith 2003, Schröder 2004, Moore 2005, Bae 2003, Forde 2005, Scandurra 2006, Wada 2007, Baysal 2007, Agren 2008, Nakane 2010, Al-Onazi 2011, Szymanska-Majchrzak 2017, Lerchner 2016, Jeong 2013, Jeong 2019]
- Ac10; Shewanella sp., Shewanella sp. Ac10 [Ashida 2004]
- LA 199; Priestia megaterium, Priestia megaterium LA 199 [Baysal 2002]
- Mycobacterium africanum does not to produce Ald due to a frameshift mutation within the ald gene; no activity in Mycobacterium africanum [Jeong 2019]
- Mycobacterium bovis does not to produce Ald due to a frameshift mutation within the ald gene; no activity in Mycobacterium bovis [Jeong 2019]
- Mycobacterium microti does not to produce Ald due to a frameshift mutation within the ald gene; no activity in Mycobacterium microti [Jeong 2019]
- Z; Euglena gracilis, Euglena gracilis Z [Sulzman 1973]
- bv. viciae strain 3841; Rhizobium leguminosarum [Allaway 2000]
- gene ald; Bacillus subtilis, Bacillus subtilis natto, Mycobacterium tuberculosis, Mycobacterium tuberculosis H37Rv [Ye 2009a, Giffin 2012]
- gene ald, ORF alr2355; Anabaena sp., Anabaena sp. PCC 7120 [Pernil 2010]
- gene cloned and expressed in Escherichia coli; Geobacillus stearothermophilus, Lysinibacillus sphaericus [Sakamoto 1990, Kuroda 1990]
- glycine and alanine dehydrogenase activities are catalyzed by the same proteon in Mycobacterium smegamatis; Archaeoglobus fulgidus [Vadas 2002]
- mycoplasma; Acholeplasma laidlawii [Glasfeld 1990]
- psychrophile strain PA-43, isolated from a sea urchin; Bacteria [Irwin 2001]
- screening of thermostable alanine dehydrogenase in thermophilic Bacillus strains; Bacillus sp. (in: Bacteria) [Ohshima 1985]
- strain 20020 and strain 20028; Desulfovibrio sp. [Stams 1986]
- strain NZ9000; no activity in Lactococcus lactis [Ye 2009a]
- strain PCC 7942; Synechococcus elongatus [Lahmi 2006]
- subsp. shermanii; Propionibacterium freudenreichii [Crow 1987]
- A0A0L1M9S8 (gene ald); Priestia megaterium, Priestia megaterium WSH-002 [Lu 2013]
- A0A2A9FGJ5; Amycolatopsis sulphurea [Aktas 2021]
- A0A3D8J648, A0A3D8J924; Helicobacter aurati [Hu 2020]
- A0A3G4YK61; Aphanothece halophytica, Aphanothece halophytica CM1 [BRENDA reference 762684]
- ala (O28608); Archaeoglobus fulgidus [Gallagher 2004]
- alaD (A8QVZ6); Geobacillus stearothermophilus, Geobacillus stearothermophilus XL-65-6 [Zhang 2007]
- ald (A0QVQ8) (Mycobacterium smegmatis); Mycolicibacterium smegmatis, Mycolicibacterium smegmatis ATCC 700084, Mycolicibacterium smegmatis mc(2)155 [Jeong 2018, Jeong 2019]
- ald (B2HKV6); Mycobacterium marinum, Mycobacterium marinum ATCC BAA-535 [Jeong 2019]
- ald (D3FSP2); Alkalihalophilus pseudofirmus, Alkalihalophilus pseudofirmus OF4 [Wen 2013]
- ald (D3FSP2) (Bacillus pseudofirmus); Alkalihalophilus pseudofirmus, Alkalihalophilus pseudofirmus ATCC BAA-2126, Alkalihalophilus pseudofirmus JCM 17055, Alkalihalophilus pseudofirmus OF4 [He 2018]
- ald (O52942); Phormidium lapideum [Ashida 2021]
- ald (O52942) (Ac10); Phormidium lapideum, Phormidium lapideum Ac10 [Ashida 2004]
- ald (O85596) (DSM 30189); Vibrio proteolyticus [Kato 2003]
- ald (P9WQB1); Mycobacterium tuberculosis, Mycobacterium tuberculosis H37Rv, Mycobacterium tuberculosis ATCC 25618 [Tripathi 2008, Reshma 2016, Saxena 2015, Li 2015, Ling 2014, Giffin 2016, Fernandes 2015, Jeong 2019]
- ald (Q08352); Bacillus subtilis, Bacillus subtilis 168 [Ye 2009b, da Silva 2017]
- ald (Q5LX18) (DSS-3); Ruegeria pomeroyi [Gorzynska 2006]
- ald (Q9AIK2); Bilophila wadsworthia [Laue 2000]
- aldA (Q9RLB2), aldA (Q9RLB3) (aldA (Q9RLB2): bv. viciae; aldA (Q9RLB3): bv. viciae); Rhizobium leguminosarum [Lodwig 2004]
- I7E4I1; Phaeobacter inhibens, Phaeobacter inhibens DSM 17395 [Zech 2013]
- Q8RLH6; Shewanella sp., Shewanella sp. PA-43 [Irwin 2003]
- SCO1773 (Q9S227); Streptomyces coelicolor, Streptomyces coelicolor A3(2), Streptomyces coelicolor ATCC BAA-471, Streptomyces coelicolor M145 [Van Wieren 2019]

Reaction and mechanism:
- L-alanine + H2O + NAD+ = pyruvate + NH3 + NADH + H+ (mechanism); Bacillus subtilis [Grimshaw 1981b]
- L-alanine + H2O + NAD+ = pyruvate + NH3 + NADH + H+ (oxidative deamination proceeds by an random-ordered mechanism); Mycobacterium tuberculosis [Hutter 1999]
- L-alanine + H2O + NAD+ = pyruvate + NH3 + NADH + H+ (predominantly ordered kinetic mechanism in which NAD+ adds before L-Ala, and ammonia, pyruvate, and NADH are released in that order); Bacillus subtilis [Grimshaw 1981a]
- L-alanine + H2O + NAD+ = pyruvate + NH3 + NADH + H+ (reductive amination proceeds through a sequential mechanism containing partially random binding. NADH binds first to the enzyme, and then pyruvate and ammonia bind in a random fashion); Lysinibacillus sphaericus [Ohshima 1990]
- L-alanine + H2O + NAD+ = pyruvate + NH3 + NADH + H+ (reductive amination: sequential mechanism with partially random binding); Geobacillus stearothermophilus [Sakamoto 1990]
- L-alanine + H2O + NAD+ = pyruvate + NH3 + NADH + H+ (sequential ordered binary-ternary mechanism. NAD+ binds first to the enzyme, followed by L-Ala. The products are released in the order: NH4+, pyruvate and NADH); Klebsiella aerogenes [Chowdhury 1998]
- L-alanine + H2O + NAD+ = pyruvate + NH3 + NADH + H+ (sequential ordered ternary-binary mechanism, the enzyme is A-stereospecific, the pro-R hydrogen at C-4 of the reduced nicotinamide ring of NADH is exclusively transferred to pyruvate); Lysinibacillus sphaericus [Ohashima 1979]
- L-alanine + H2O + NAD+ = pyruvate + NH3 + NADH + H+ (the kinetic mechanism at pH 8.5 is determined to be ter-bi Theorell-Chance. In the amination direction, the substrates add in the order: NADH, NH4+, pyruvate, with NH4+ binding in rapid-equilibrium. In the reverse direction, NAD adds first followed by L-Ala); Rhizobium sp. [Smith 1993]

References:
[Crow 1987] Crow, V.L. Properties of alanine dehydrogenase and aspartase from Propionibacterium freudenreichii subsp. shermanii (1987), Appl. Environ. Microbiol., 53, 1885-1892.
[Nitta 1974] Nitta, Y.; Yasuda, Y.; Tochikubo, K.; Hachisuka, Y. L-Amino acid dehydrogenases in Bacillus subtilis spores (1974), J. Bacteriol., 117, 588-592.
[Sakamoto 1990] Sakamoto, Y.; Nagata, S.; Esaki, N.; Tanaka, H.; Soda, K. Gene cloning, purification and characterization of thermostable alanine dehydrogenase of bacillus stearothermophilus (1990), J. Ferment. Bioeng., 69, 154-158.
[Ohshima 1990] Ohshima, T.; Sakane, M.; Yamazaki, T.; Soda, K. Thermostable alanine dehydrogenase from thermophilic Bacillus sphaericus DSM 462. Purification, characterization and kinetic mechanism (1990), Eur. J. Biochem., 191, 715-720.
[Glasfeld 1990] Glasfeld, A.; Leanz, G.F.; Benner, S.A. The stereospecificities of seven dehydrogenases from Acholeplasma laidlawii. The simplest historical model that explains dehydrogenase stereospecificity (1990), J. Biol. Chem., 265, 11692-11699.
[Honorat 1990] Honorat, A.; Monot, F.; Ballerini, D. Synthesis of L-alanine and L-valine by enzyme systems from Bacillus megaterium (1990), Enzyme Microb. Technol., 12, 515-520.
[Schultz 1990] Schultz, N.A.; Benson, D.R. Enzymes of ammonia assimilation in hyphae and vesicles of Frankia sp. strain CpI1 (1990), J. Bacteriol., 172, 1380-1384.
[El-Awamry 1989] El-Awamry, Z.A.; El-Rahmany, T.A. Partial purification and properties of Cunninghamella elegans L-alanine dehydrogenase (1989), Zentralbl. Mikrobiol., 144, 231-240.
[BRENDA reference 349542] BRENDA reference 349542 
[Kuroda 1990] Kuroda, S.; Tanizawa, K.; Sakamoto, Y.; Tanaka, H.; Soda, K. Alanine dehydrogenases from two Bacillus species with distinct thermostabilities: molecular cloning, DNA and protein sequence determination, and structural comparison with other NAD(P)(+)-dependent dehydrogenases (1990), Biochemistry, 29, 1009-1015.
[Ohshima 1989] Ohshima, T.; Wandrey, C.; Conrad, D. Continous production of 3-fluoro-L-alanine dehydrogenase (1989), Biotechnol. Bioeng., 34, 394-397.
[Caballero 1989] Caballero, F.J.; Cardenas, J.; Castillo, F. Purification and properties of L-alanine dehydrogenase of the phototrophic bacterium Rhodobacter capsulatus E1F1 (1989), J. Bacteriol., 171, 3205-3210.
[Vancurova 1989] Vancurova, I.; Vancura, A.; Volc, J.; Neuzil, J.; Behal, V. A further characterization of alanine dehydrogenase from Streptomyces aureofaciens (1989), J. Basic Microbiol., 29, 185-189.
[Vancura 1989] Vancura, A.; Vancurova, I.; Volc, J.; Jones, S.K.T.; Flieger, M.; Basarova, G.; Behal, V. Alanine dehydrogenase from Streptomyces fradiae. Purification and properties (1989), Eur. J. Biochem., 179, 221-227.
[Vancurova 1988] Vancurova, I.; Vancura, A.; Volc, J.; Neuzil, J.; Flieger, M.; Basarova, G.; Behal, V. Purification and partial characterization of alanine dehydrogenase from Streptomyces aureofaciens (1988), Arch. Microbiol., 150, 438-440.
[Weiss 1988] Weiss, P.M.; Chen, C.Y.; Cleland, W.W.; Cook, P.F. Use of primary deuterium and 15N isotope effects to deduce the relative rates of steps in the mechanisms of alanine and glutamate dehydrogenases (1988), Biochemistry, 27, 4814-4822.
[Bellion 1987] Bellion, E.; Tan, F. An NAD+-dependent alanine dehydrogenase from a methylotrophic bacterium (1987), Biochem. J., 244, 565-570.
[Porumb 1987] Porumb, H.; Vancea, D.; Muresan, L.; Presecan, E.; Lascu, I.; Petrescu, I.; Porumb, T.; Pop, R.; Barzu, O. Structural and catalytic properties of L-alanine dehydrogenase from Bacillus cereus (1987), J. Biol. Chem., 262, 4610-4615.
[Stams 1986] Stams, A.J.M.; Hansen, T.A. Metabolism of L-alanine in Desulfotomaculum ruminis and two marine Desulfovibrio strains (1986), Arch. Microbiol., 145, 277-279.
[Ohshima 1985] Ohshima, T.; Wandrey, C.; Sugiura, M.; Soda, K. Screening of thermostable leucine and alanine dehydrogenases in thermophilic Bacillus strains (1985), Biotechnol. Lett., 7, 871-876.
[Yoshida 1965] Yoshida, A.; Freese, E. Enzymic properties of Alanine dehydrogenase of Bacillus subtilis (1965), Biochim. Biophys. Acta, 96, 248-262.
[Itoh 1983] Itoh, N.; Morikawa, R.; Itoh, N.; Morikawa, R. Crystallization and properties of L-alanine dehydrogenase from Streptomyces phaeochromogenes (1983), Agric. Biol. Chem., 47, 2511-2519.
[Bellion 1983] Bellion, E.; Bolbot, J.A. Nitrogen assimilation in facultative methylotrophic bacteria (1983), Curr. Microbiol., 9, 37-44.
[Lauwers 1983] Lauwers, A.M.; Heinen, W. Thermal properties of enzymes from Bacillus flavothermus, grown between 34 and 70¦C (1983), Antonie van Leeuwenhoek, 49, 191-201.
[Grimshaw 1981a] Grimshaw, C.E.; Cleland, W.W. Kinetic mechanism of Bacillus subtilis L-alanine dehydrogenase (1981), Biochemistry, 20, 5650-5655.
[Grimshaw 1981b] Grimshaw, C.E.; Cook, P.F.; Cleland, W.W. Use of isotope effects and pH studies to determine the chemical mechanism of Bacillus subtilis L-alanine dehydrogenase (1981), Biochemistry, 20, 5655-5661.
[Germano 1968] Germano, G.J.; Anderson, K.E. Purification and properties of L-alanine dehydrogenase from Desulfovibrio desulfuricans (1968), J. Bacteriol., 96, 55-60.
[Alizade 1975] Alizade, M.A.; Bressler, R.; Brendel, K. Stereochemistry of the hydrogen transfer to NAD catalyzed by (S)alanine dehydrogenase from Bacillus subtilis (1975), Biochim. Biophys. Acta, 397, 5-8.
[Sawa 1994] Sawa, Y.; Tani, M.; Murata, K.; Shibata, H.; Ochiai, H. Purification and characterization of alanine dehydrogenase from a cyanobacterium, Phormidium lapideum (1994), J. Biochem., 116, 995-1000.
[Sulzman 1973] Sulzman, F.M.; Edmunds, L.N. Characterization of circadian oscillations in alanine dehydrogenase activity in non-dividing populations of Euglena gracilis (Z) (1973), Biochim. Biophys. Acta, 320, 594-609.
[Muresan 1983] Muresan, L.; Vancea, D.; Presecan, E.; Porumb, H.; Lascu, I.; Oarga, M.; Matinca, D.; Abrudan, I.; Barzu, O. Catalytic properties of Sepharose-bound L-alanine dehydrogenase from Bacillus cereus (1983), Biochim. Biophys. Acta, 742, 617-622.
[Mueller 1982] Mueller, P.; Werner, D. Alanine dehydrogenase from bacteroids and free living cells of Rhizobium japonicum (1982), Z. Naturforsch. C, 37, 927-936.
[BRENDA reference 349567] BRENDA reference 349567 
[Vali 1980] Vali, Z.; Kilar, F.; Lakatos, S.; Venyaminov, S.A.; Zavodszky, P. L-Alanine dehydrogenase from Thermus thermophilus (1980), Biochim. Biophys. Acta, 615, 34-47.
[Keradjopoulos 1980] Keradjopoulos, D.; Holldorf, A.W. Salt-dependent conformational changes of alanine dehydrogenase from Halobacterium salinarium (1980), FEBS Lett., 112, 183-185.
[Aharonowitz 1980] Aharonowitz, Y.; Friedrich, C.G. Alanine dehydrogenase of the beta-lactam antibiotic producer Streptomyces clavuligerus (1980), Arch. Microbiol., 125, 137-142.
[Keradjopoulos 1979] Keradjopoulos, D.; Holldorf, A.W. Purification and properties of alanine dehydrogenase from Halobacterium salinarium (1979), Biochim. Biophys. Acta, 570, 1-10.
[Ohashima 1979] Ohashima, T.; Soda, K. Purification and properties of alanine dehydrogenase from Bacillus sphaericus (1979), Eur. J. Biochem., 100, 29-39.
[Kim 1977] Kim, E.K.; Fitt, P.S. Partial purification and properties of Halobacterium cutirubrum L-alanine dehydrogenase (1977), Biochem. J., 161, 313-320.
[Rowell 1976] Rowell, P.; Stewart, W.D.P. Alanine dehydrogenase of the N2-fixing blue-green alga, Anbabaena cylindrica (1976), Arch. Microbiol., 107, 115-124.
[Keradjopoulos 1974] Keradjopoulos, D.; Wulff, K. Thermophilic alanine dehydrogenase from Halobacterium salinarium (1974), Can. J. Biochem., 52, 1033-1037.
[McCowen 1974] McCowen, S.M.; Phibbs, P.V. Regulation of alanine dehydrogenase in Bacillus (licheniformis) (1974), J. Bacteriol., 118, 590-597.
[Graefe 1974] Graefe, U.; Bocker, H.; Reinhardt, G.; Tkocz, H.; Thrum, H. Activity of alanine dehydrogenase and production of antibiotic in cultures of Streptomyces hygroscopicus JA 6599 (1974), Z. Allg. Mikrobiol., 14, 181-192.
[Borris 1969] Borris, D.P.; Aronson, J.N. Relationship of L-alanine and L-glutamate dehydrogenases of Bacillus thuringienses (1969), Biochim. Biophys. Acta, 191, 716-718.
[Keradjopoulos 1977] Keradjopoulos, D.; Holldorf, A.W. Thermophilic character of enzymes from extreme halophilic bacteria (1977), FEMS Microbiol. Lett., 1, 179-182.
[Laue 2000] Laue, H.; Cook, A.M. Purification, properties and primary structure of alanine dehydrogenase involved in taurine metabolism in the anaerobe Bilophila wadsworthia (2000), Arch. Microbiol., 174, 162-167.
[Hutter 1998] Hutter, B.; Singh, M. Host vector system for high-level expression and purification of recombinant, enzymically active alanine dehydrogenase of Mycobacterium tuberculosis (1998), Gene, 212, 21-29.
[Allaway 2000] Allaway, D.; Lodwig, E.M.; Crompton, L.A.; Wood, M.; Parsons, R.; Wheeler, T.R.; Poole, P.S. Identification of alanine dehydrogenase and its role in mixed secretion of ammonium and alanine by pea bacteroids (2000), Mol. Microbiol., 36, 508-515.
[Irwin 2001] Irwin, J.A.; Gudmundsson, H.M.; Marteinsson, V.T.; Hreggvidsson, G.O.; Lanzetti, A.J.; Alfredsson, G.A.; Engel, P.C. Characterization of alanine and malate dehydrogenases from a marine psychrophile strain PA-43 (2001), Extremophiles, 5, 199-211.
[Williamson 1974] Williamson, D.H. L-Alanin (1974), Methods Enzym. Anal. , 3rd Ed. (Bergmeyer, H. U. , ed. ), 2, 1724-1727.
[Smith 1993] Smith, M.T.; Emerich, D.W. Alanine dehydrogenase from soybean nodule bacteroids: purification and properties (1993), Arch. Biochem. Biophys., 304, 379-385.
[Delforge 1997] Delforge, D.; Devreese, B.; Dieu, M.; Delaive, E.; Van Beeumen, J.; Remacle, J. Identification of lysine 74 in the pyruvate binding site of alanine dehydrogenase from Bacillus subtilis. Chemical modification with 2,4,6-trinitrobenzenesulfonic acid, n-succinimidyl 3-(2-pyridyldithio)propionate, and 5'-(p-(fluorosulfonyl)benzoyl)adenosine (1997), J. Biol. Chem., 272, 2276-2284.
[Hutter 1999] Hutter, B.; Singh, M. Properties of the 40 kDa antigen of Mycobacterium tuberculosis, a functional L-alanine dehydrogenase (1999), Biochem. J., 343, 669-672.
[Sedelnikova 1998] Sedelnikova, S.; Rice, D.W.; Shibata, H.; Sawa, Y.; Baker, P.J. Crystallization of the alanine dehydrogenase from Phormidium lapideum (1998), Acta Crystallogr. Sect. D, 54, 407-408.
[Kim 1998] Kim, S.J.; Lee, W.Y.; Kim, K.H. Unusual allosteric property of L-alanine dehydrogenase from Bacillus subtilis (1998), J. Biochem. Mol. Biol., 31, 25-30.
[Feng 2002] Feng, Z.; Caceres, N.E.; Sarath, G.; Barletta, R.G. Mycobacterium smegmatis L-Alanine Dehydrogenase (Ald) Is Required for Proficient Utilization of Alanine as a Sole Nitrogen Source and Sustained Anaerobic Growth (2002), J. Bacteriol., 184, 5001-5010.
[Vadas 2002] Vadas, A.J.; Schroder, I.; Monbouquette, H.G. Room-temperature synthesis of L-alanine using the alanine dehydrogenase of the hyperthermophilic archaeon archaeoglobusfulgidus (2002), Biotechnol. Prog., 18, 909-911.
[Galkin 1999] Galkin, A.; Kulakova, L.; Ashida, H.; Sawa, Y.; Esaki, N. Cold-adapted alanine dehydrogenases from two antarctic bacterial strains: gene cloning, protein characterization, and comparison with mesophilic and thermophilic counterparts (1999), Appl. Environ. Microbiol., 65, 4014-4020.
[Usha 2002] Usha, V.; Jayaraman, R.; Toro, J.C.; Hoffner, S.E.; Das, K.S. Glycine and alanine dehydrogenase activities are catalyzed by the same protein in Mycobacterium smegmatis: upregulation of both activities under microaerophilic adaptation (2002), Can. J. Microbiol., 48, 7-13.
[Chowdhury 1998] Chowdhury, E.K.; Saitoh, T.; Nagata, S.; Ashiuchi, M.; Misono, H. Alanine dehydrogenase from Enterobacter aerogenes: purification, characterization, and primary structure (1998), Biosci. Biotechnol. Biochem., 62, 2357-2363.
[Hutter B; Dick T 1989] Hutter B; Dick T Increased alanine dehydrogenase activity during dormancy in Mycobacterium smegmatis (1989), FEMS Microbiol. Lett., 167, 7-11.
[Siranosian 1993] Siranosian, Kathryn Jaacks; Ireton, Keith; Grossman, Alan D. Alanine dehydrogenase (ald) is required for normal sporulation in Bacillus subtilis (1993), J. Bacteriol., 175, 6789-6796.
[Berberich 1968] Berberich, Robert; Kaback, Michael; Freese, Ernst. D-Amino acids as inducers of L-alanine dehydrogenase in Bacillus subtilis (1968), J. Biol. Chem., 243, 1008-1013.
[Brunhuber 1994] Brunhuber, N.M.W.; Blanchard, J.S. The biochemistry and enzymology of amino acid dehydrogenases (1994), Crit. Rev. Biochem. Mol. Biol., 29, 415-467.
[Smith 2003] Smith, N.; Mayhew, M.; Robinson, H.; Heroux, A.; Charlton, D.; Holden, M.J.; Gallagher, D.T. Crystallization and phasing of alanine dehydrogenase from Archaeoglobus fulgidus (2003), Acta Crystallogr. Sect. D, 59, 2328-2331.
[Irwin 2003] Irwin, J.A.; Lynch, S.V.; Coughlan, S.; Baker, P.J.; Gudmundsson, H.M.; Alfredsson, G.A.; Rice, D.W.; Engel, P.C. Alanine dehydrogenase from the psychrophilic bacterium strain PA-43: overexpression, molecular characterization, and sequence analysis (2003), Extremophiles, 7, 135-143.
[Schröder 2004] Schröder, I.; Vadas, A.; Johnson, E.; Lim, S.; Monbouquette, H.G. A novel archaeal alanine dehydrogenase homologous to ornithine cyclodeaminase and mu-crystallin (2004), J. Bacteriol., 186, 7680-7689.
[Lodwig 2004] Lodwig, E.; Kumar, S.; Allaway, D.; Bourdes, A.; Prell, J.; Priefer, U.; Poole, P. Regulation of L-alanine dehydrogenase in Rhizobium leguminosarum bv. viciae and its role in pea nodules (2004), J. Bacteriol., 186, 842-849.
[Moore 2005] Moore, B.C.; Leigh, J.A. Markerless mutagenesis in Methanococcus maripaludis demonstrates roles for alanine dehydrogenase, alanine racemase, and alanine permease (2005), J. Bacteriol., 187, 972-979.
[Bae 2003] Bae, J.D.; Cho, Y.J.; Kim, D.I.; Lee, D.S.; Shin, H.J. Purification and biochemical characterization of recombinant alanine dehydrogenase from Thermus caldophilus GK24 (2003), J. Microbiol. Biotechnol., 13, 628-631.
[Gallagher 2004] Gallagher, D.T.; Monbouquette, H.G.; Schroder, I.; Robinson, H.; Holden, M.J.; Smith, N.N. Structure of alanine dehydrogenase from Archaeoglobus: active site analysis and relation to bacterial cyclodeaminases and mammalian mu crystallin (2004), J. Mol. Biol., 342, 119-130.
[Kato 2003] Kato, S.i.; Ohshima, T.; Galkin, A.; Kulakova, L.; Yoshimura, T.; Esaki, N. Purification and characterization of alanine dehydrogenase from a marine bacterium,Vibrio proteolyticus (2003), J. Mol. Catal. B, 23, 373-378.
[Ashida 2004] Ashida, H.; Galkin, A.; Kulakova, L.; Sawa, Y.; Nakajima, N.; Esaki, N. Conversion of cofactor specificities of alanine dehydrogenases by site-directed mutagenesis (2004), J. Mol. Catal. B, 30, 173-176.
[Baysal 2002] Baysal, S.H.; Yasa, I.; Uslan, A.H. Screening and simple purification of alanine dehydrogenase in Bacillus strains (2002), Prep. Biochem. Biotechnol., 32, 277-285.
[Forde 2005] Forde, J.; Oakey, L.; Jennings, L.; Mulcahy, P. Fundamental differences in bioaffinity of amino acid dehydrogenases for N6- and S6-linked immobilized cofactors using kinetic-based enzyme-capture strategies (2005), Anal. Biochem., 338, 102-112.
[Lahmi 2006] Lahmi, R.; Sendersky, E.; Perelman, A.; Hagemann, M.; Forchhammer, K.; Schwarz, R. Alanine dehydrogenase activity is required for adequate progression of phycobilisome degradation during nitrogen starvation in Synechococcus elongatus PCC 7942 (2006), J. Bacteriol., 188, 5258-5265.
[Scandurra 2006] Scandurra, G.M.; Ryan, A.A.; Pinto, R.; Britton, W.J.; Triccas, J.A. Contribution of L-alanine dehydrogenase to in vivo persistence and protective efficacy of the BCG vaccine (2006), Microbiol. Immunol., 50, 805-810.
[Wada 2007] Wada, M.; Narita, K.; Yokota, A. Alanine production in an H+-ATPase- and lactate dehydrogenase-defective mutant of Escherichia coli expressing alanine dehydrogenase (2007), Appl. Microbiol. Biotechnol., 76, 819-825.
[Zhang 2007] Zhang, X.; Jantama, K.; Moore, J.C.; Shanmugam, K.T.; Ingram, L.O. Production of L-alanine by metabolically engineered Escherichia coli (2007), Appl. Microbiol. Biotechnol., 77, 355-366.
[Baysal 2007] Baysal, S.H.; Uslan, A.H.; Pala, H.H.; Tuncoku, O. Encapsulation of PEG-urease/PEG-AlaDH within sheep erythrocytes and determination of the systems activity in lowering blood levels of urea in animal models (2007), Artif. Cells Blood Substit. Immobil. Biotechnol., 35, 391-403.
[Agren 2008] Agren, D.; Stehr, M.; Berthold, C.L.; Kapoor, S.; Oehlmann, W.; Singh, M.; Schneider, G. Three-dimensional structures of apo- and holo-L-alanine dehydrogenase from Mycobacterium tuberculosis reveal conformational changes upon coenzyme binding (2008), J. Mol. Biol., 377, 1161-1173.
[Gorzynska 2006] Gorzynska, A.K.; Denger, K.; Cook, A.M.; Smits, T.H. Inducible transcription of genes involved in taurine uptake and dissimilation by Silicibacter pomeroyi DSS-3T (2006), Arch. Microbiol., 185, 402-406.
[Ye 2009a] Ye, W.; Huo, G.; Chen, J.; Liu, F.; Yin, J.; Yang, L.; Ma, X. Heterologous expression of the Bacillus subtilis (natto) alanine dehydrogenase in Escherichia coli and Lactococcus lactis (2009), Microbiol. Res., 165, 268-275.
[Ye 2009b] Ye, W.; Huo, G.; Chen, J.; Liu, F.; Yin, J.; Yang, L.; Ma, X. Heterologous expression of the Bacillus subtilis (natto) alanine dehydrogenase in Escherichia coli and Lactococcus lactis (2009), Microbiol. Res., 165, 268-775.
[Tripathi 2008] Tripathi, S.; Ramachandran, R. Crystal structures of the Mycobacterium tuberculosis secretory antigen alanine dehydrogenase (Rv2780) in apo and ternary complex forms captures "open" and "closed" enzyme conformations (2008), Proteins Struct. Funct. Genet., 72, 1089-1095.
[Nakane 2010] Nakane, K.; Suye, S.; Ueno, T.; Ohno, Y.; Ishikawa, T.; Ogihara, T.; Ogata, N. Coimmobilization of malic enzyme and alanine dehydrogenase on organic-inorganic hybrid gel fibers and the production of L-alanine from malic acid using the fibers with coenzyme regeneration (2010), J. Appl. Polym. Sci., 116, 2901-2905.
[Pernil 2010] Pernil, R.; Herrero, A.; Flores, E. Catabolic function of compartmentalized alanine dehydrogenase in the heterocyst-forming cyanobacterium Anabaena sp. strain PCC 7120 (2010), J. Bacteriol., 192, 5165-5172.
[Lu 2013] Lu, X.; Yi, Q.; Zhang, G.; Zhu, X.; Zhou, H.; Dong, H. Crystallization and preliminary X-ray analysis of an alanine dehydrogenase from Bacillus megaterium WSH-002 (2013), Acta Crystallogr. Sect. F, 69, 934-936.
[Al-Onazi 2011] Al-Onazi, M.; Al-Dahain, S.; El-Ansary, A.; Marraiki, N. Isolation and characterization of Thielaviopsis paradoxa L-alanine dehydrogenase (2011), Asian J. Appl. Sci., 4, 702-711.
[Giffin 2012] Giffin, M.M.; Modesti, L.; Raab, R.W.; Wayne, L.G.; Sohaskey, C.D. ald of Mycobacterium tuberculosis encodes both the alanine dehydrogenase and the putative glycine dehydrogenase (2012), J. Bacteriol., 194, 1045-1054.
[Wen 2013] Wen, J.; Li, Z.; He, G.; Xu, S.; Zhao, B.; Zhu, X.; Dong, H.; Ju, J. Crystallization and preliminary X-ray study of alanine dehydrogenase from Bacillus pseudofirmus OF4 (2013), Acta Crystallogr. Sect. F, 69, 1227-1230 .
[Szymanska-Majchrzak 2017] Szymanska-Majchrzak, J.; Palka, K.; Kanska, M. Isotopic effects in mechanistic studies of biotransformations of fluorine derivatives of L-alanine catalysed by L-alanine dehydrogenase (2017), Appl. Radiat. Isot., 123, 21-25 .
[Reshma 2016] Reshma, R.S.; Saxena, S.; Bobesh, K.A.; Jeankumar, V.U.; Gunda, S.; Yogeeswari, P.; Sriram, D. Design and development of new class of Mycobacterium tuberculosis L-alanine dehydrogenase inhibitors (2016), Bioorg. Med. Chem., 24, 4499-4508 .
[Lerchner 2016] Lerchner, A.; Jarasch, A.; Skerra, A. Engineering of alanine dehydrogenase from Bacillus subtilis for novel cofactor specificity (2016), Biotechnol. Appl. Biochem., 63, 616-624 .
[Saxena 2015] Saxena, S.; Samala, G.; Sridevi, J.P.; Devi, P.B.; Yogeeswari, P.; Sriram, D. Design and development of novel Mycobacterium tuberculosis L-alanine dehydrogenase inhibitors (2015), Eur. J. Med. Chem., 92, 401-414 .
[Li 2015] Li, X.Y.; Zhang, J.C.; Zhu, Y.Y.; Su, J.G. Domain motions and functionally-key residues of L-alanine dehydrogenase revealed by an elastic network model (2015), Int. J. Mol. Sci., 16, 29383-29397 .
[Jeong 2013] Jeong, J.A.; Baek, E.Y.; Kim, S.W.; Choi, J.S.; Oh, J.I. Regulation of the ald gene encoding alanine dehydrogenase by AldR in Mycobacterium smegmatis (2013), J. Bacteriol., 195, 3610-3620 .
[Ling 2014] Ling, B.; Bi, S.; Sun, M.; Jing, Z.; Li, X.; Zhang, R. Molecular dynamics simulations of mutated Mycobacterium tuberculosis L-alanine dehydrogenase to illuminate the role of key residues (2014), J. Mol. Graph. Model., 50, 61-70 .
[Giffin 2016] Giffin, M.M.; Shi, L.; Gennaro, M.L.; Sohaskey, C.D. Role of alanine dehydrogenase of Mycobacterium tuberculosis during recovery from hypoxic nonreplicating persistence (2016), PLoS ONE, 11, e0155522 .
[Fernandes 2015] Fernandes, P.; Aldeborgh, H.; Carlucci, L.; Walsh, L.; Wasserman, J.; Zhou, E.; Lefurgy, S.; Mundorff, E. Alteration of substrate specificity of alanine dehydrogenase (2015), Protein Eng. Des. Sel., 28, 29-35 .
[Zech 2013] Zech, H.; Hensler, M.; Kossmehl, S.; Drueppel, K.; Woehlbrand, L.; Trautwein, K.; Colby, T.; Schmidt, J.; Reinhardt, R.; Schmidt-Hohagen, K.; Schomburg, D.; Rabus, R. Dynamics of amino acid utilization in Phaeobacter inhibens DSM 17395 (2013), Proteomics, 13, 2869-2885 .
[BRENDA reference 762684] BRENDA reference 762684 
[Ashida 2021] Ashida, H.; Sawa, Y.; Yoshimura, T. Enzymatic determination of D-alanine with L-alanine dehydrogenase and alanine racemase (2021), Biosci. Biotechnol. Biochem., 85, 2221-2223 .
[He 2018] He, G.; Xu, S.; Wang, S.; Zhang, Q.; Liu, D.; Chen, Y.; Ju, J.; Zhao, B. A conserved residue of L-alanine dehydrogenase from Bacillus pseudofirmus, Lys-73, participates in the catalytic reaction through hydrogen bonding (2018), Enzyme Microb. Technol., 110, 61-68 .
[Hu 2020] Hu, X.; Bai, Y.; Fan, T.P.; Zheng, X.; Cai, Y. A novel type alanine dehydrogenase from Helicobacter aurati molecular characterization and application (2020), Int. J. Biol. Macromol., 161, 636-642 .
[Jeong 2018] Jeong, J.A.; Park, S.W.; Yoon, D.; Kim, S.; Kang, H.Y.; Oh, J.I. Roles of alanine dehydrogenase and induction of its gene in Mycobacterium smegmatis under respiration-inhibitory conditions (2018), J. Bacteriol., 200, e00152-18 .
[Jeong 2019] Jeong, J.A.; Oh, J.I. Alanine dehydrogenases in mycobacteria (2019), J. Microbiol., 57, 81-92 .
[Van Wieren 2019] Van Wieren, A.; Cook, R.; Majumdar, S. Characterization of alanine dehydrogenase and its effect on Streptomyces coelicolorA3(2) development in liquid culture (2019), J. Mol. Microbiol. Biotechnol., 29, 57-65 .
[da Silva 2017] da Silva, E.; Gomez-Vallejo, V.; Llop, J.; Lopez-Gallego, F. Structural, kinetic and operational characterization of an immobilized L-aminoacid dehydrogenase (2017), Process Biochem., 57, 80-86 .
[Aktas 2021] Aktas, F. Heterologous expression and partial characterization of a new alanine dehydrogenase from Amycolatopsis sulphurea (2021), Protein J., 40, 342-347 .